MNXR181897: aldehyde dehydrogenase [NAD(P)+]

Reaction: NADP(+) + isopimara-7,15-dienal + H2O = NADPH + all-cis-8,11,14,17-icosatetraenoic acid
Not balanced or not checked.
Compounds:
- NADP(+) (MNXM5; chebi:58349), C21H25N7O17P3, charge -3, SMILES NC(=O)C1=CC=C[N+]([C@@H]2O[C@H](COP(=O)([O-])OP(=O)([O-])OC[C@H]3O[C@@H](N4C=NC5=C4N=CN=C5N)[C@H](OP(=O)([O-])[O-])[C@@H]3O)[C@@H](O)[C@H]2O)=C1
- isopimara-7,15-dienal (MNXM734844; chebi:52485), C20H30O, charge 0, SMILES C=C[C@@]1(C)CC[C@H]2C(=CC[C@@H]3[C@]2(C)CCC[C@@]3(C)C=O)C1
- H2O (WATER; mnx:WATER), H2O, charge 0, SMILES [H]O[H]
- NADPH (MNXM738702; chebi:57783), C21H26N7O17P3, charge -4, SMILES NC(=O)C1=CN([C@@H]2O[C@H](COP(=O)([O-])OP(=O)([O-])OC[C@H]3O[C@@H](N4C=NC5=C4N=CN=C5N)[C@H](OP(=O)([O-])[O-])[C@@H]3O)[C@@H](O)[C@H]2O)C=CC1
- all-cis-8,11,14,17-icosatetraenoic acid (MNXM8573; chebi:71488), C20H32O2, charge 0, SMILES CC/C=C\C/C=C\C/C=C\C/C=C\CCCCCCC(=O)O
EC numbers: 1.2.1.5 (aldehyde dehydrogenase [NAD(P)(+)])

The same reaction in each source database:
- ModelSEED rxn36586 (aldehyde dehydrogenase [NAD(P)+]; ALDEHYDE-DEHYDROGENASE-NADORNOP+-RXN.c.metaexp.CPD-8121_CPD-8728_NADP_NADPH; ALDH; aldehyde:NAD(P)+ oxidoreductase): H2O + NADP + Isopimaradienal = NADPH + eicosatetraenoate
